Possible Homo sapiens genes, matched automatically to the figure's text: RAMP1, NOX4, SRC, STAT3, EGFR
Possible Mus musculus genes, matched automatically to the figure's text: Ecs, Ramp1, Nox4, Src, Stat3, Egfr

Caption: The mechanisms of CGRP in protecting against EC and VSMC injury. In ECs, CGRP improves endothelial function by increasing eNOS/NO expression, upregulating telomerase activity, and inhibiting ERK1/2-NOX4 via binding to its receptor complex CRLR/RAMP1. In VSMCs, CGRP attenuates apoptosis by inhibiting the CaMKII/CREB signaling pathway, inhibiting oxidative stress by blocking the Src/STAT3 signaling pathway, and protecting against inflammation via the EGFR-ERK1/2 pathway. Abbreviations: CGRP: calcitonin gene-related peptide; CRLR: calcitonin receptor-like receptor; RAMP: receptor activity-modifying protein; eNOS: endogenous nitric oxide synthase; NO: nitric oxide; ERK: extracellular regulated protein kinase; NOX: NADPH oxidase enzyme; CaMKII: calmodulin-dependent protein kinase II; CREB: cAMP-responsive element-binding protein; STAT3: signal transducers and activators of transduction-3; EGFR: epidermal growth factor receptor; ECs: endothelial cells; VSMCs: vascular smooth muscle cells.
Paper: Endogenous Vasoactive Peptides and Vascular Aging-Related Diseases. Yao Chen, et al. Oxid Med Cell Longev. 2022;2022:1534470. PMC9550461, F4
Pathway figure: Endogenous Vasoactive Peptides and Vascular Aging-Related Diseases
